# hsa-miR-548d-3p

Organism: Homo sapiens
Source: miRTarBase
Content: experimentally tested microRNA to target interactions; genes are those of the organism named

Repressed targets with strong evidence (5):
- BRD4 (bromodomain containing 4): HITS-CLIP, luciferasereporterassay; PMID 31937753
- ERBB2 (erb-b2 receptor tyrosine kinase 2): Luciferase reporter assay, Reporter assay;Other (site GUGCUUUUCUGUUUAGUUUUUAC, GUGCUUUUCUGUUUAC); PMID 19486885
- FOXD3 (forkhead box D3): Luciferase reporter assay, Immunoprecipitaion (IP), RNA-seq; PMID 31937753
- GKN1 (gastrokine 1): Luciferase reporter assay, qRT-PCR (site AAUAUGGGCUCCAGUGGUUUUUA); PMID 35666636
- TP53BP2 (tumor protein p53 binding protein 2): Luciferase reporter assay, qRT-PCR, Western blot; PMID 26663100

Weak evidence from HITS-CLIP, PMID 19536157 (13):
BUB3, CCBE1, G2E3, GTF2F2, LAMTOR1, MYOCD, NEGR1, PKIA, RHOA, TADA3, TMLHE, U2SURP, ZNF460

Weak evidence from HITS-CLIP, PMID 21572407 (1):
PGM3

Weak evidence from HITS-CLIP, PMID 23313552 (21):
DGS2 ELAPOR1 HHIP HYCC2 KCNJ15 LDLR MAP3K1 MRO NEO1 NHLRC2 NUDT7 RSRC1 SCIMP SEMA4D SOAT1 TJP1 TMPPE TRIM45 XRN2 ZFHX3 ZNF845

Weak evidence from HITS-CLIP, PMID 23824327 (81):
- AAGAB (alpha and gamma adaptin binding protein)
- ALYREF (Aly/REF export factor)
- AMPD3 (adenosine monophosphate deaminase 3)
- ANGPTL2 (angiopoietin like 2)
- AP3B1 (adaptor related protein complex 3 subunit beta 1)
- ARID4A (AT-rich interaction domain 4A)
- ARLN (allregulin)
- B3GALNT1 (beta-1,3-N-acetylgalactosaminyltransferase 1 (Globoside blood group))
- BTBD3 (BTB domain containing 3)
- CCR5 (C-C motif chemokine receptor 5)
- CD59 (CD59 molecule (CD59 blood group))
- CFAP65 (cilia and flagella associated protein 65)
- CLNK (cytokine dependent hematopoietic cell linker)
- CYRIA (CYFIP related Rac1 interactor A)
- EDIL3 (EGF like and discoidin domains 3)
- ERCC1 (ERCC excision repair 1, endonuclease non-catalytic subunit)
- ESR1 (estrogen receptor 1)
- FMC1-LUC7L2 (FMC1-LUC7L2 readthrough)
- FMNL3 (formin like 3)
- GDPGP1 (GDP-D-glucose phosphorylase 1)
- GIN1 (gypsy retrotransposon integrase 1)
- GINS2 (GINS complex subunit 2)
- GPC5 (glypican 5)
- HIPK3 (homeodomain interacting protein kinase 3)
- HNRNPA1 (heterogeneous nuclear ribonucleoprotein A1)
- INO80C (INO80 complex subunit C)
- KCNK10 (potassium two pore domain channel subfamily K member 10)
- KDM5A (lysine demethylase 5A)
- LCOR (ligand dependent nuclear receptor corepressor)
- LSM14A (LSM14A mRNA processing body assembly factor)
- LUC7L2 (LUC7 like 2, pre-mRNA splicing factor)
- MARCHF2 (membrane associated ring-CH-type finger 2)
- MAX (MYC associated transcriptional regulator X)
- MMS22L (MMS22 like, DNA repair protein)
- NAV2 (neuron navigator 2)
- NOP53 (NOP53 ribosome biogenesis factor)
- NRXN1 (neurexin 1)
- PCMTD2 (protein-L-isoaspartate (D-aspartate) O-methyltransferase domain containing 2)
- PCNX2 (pecanex 2)
- PEDS1 (plasmanylethanolamine desaturase 1)
- PEDS1-UBE2V1 (PEDS1-UBE2V1 readthrough)
- PNRC1 (proline rich nuclear receptor coactivator 1)
- PRR3 (proline rich 3)
- PTEN (phosphatase and tensin homolog)
- PTPN11 (protein tyrosine phosphatase non-receptor type 11)
- QNG1 (Q-nucleotide N-glycosylase 1)
- RAP2B (RAP2B, member of RAS oncogene family)
- RAPH1 (Ras association (RalGDS/AF-6) and pleckstrin homology domains 1)
- RC3H1 (ring finger and CCCH-type domains 1)
- RNF2 (ring finger protein 2)
- RPL3L (ribosomal protein L3 like)
- RRAGC (Ras related GTP binding C)
- SALL1 (spalt like transcription factor 1)
- SERBP1 (SERPINE1 mRNA binding protein 1)
- SFT2D2 (SFT2 domain containing 2)
- SGO2 (shugoshin 2)
- SIX4 (SIX homeobox 4)
- SLC25A51 (solute carrier family 25 member 51)
- SLC2A4 (solute carrier family 2 member 4)
- SLC30A1 (solute carrier family 30 member 1)
- STEAP4 (STEAP4 metalloreductase)
- SYT2 (synaptotagmin 2)
- TASOR (transcription activation suppressor)
- TCEAL4 (transcription elongation factor A like 4)
- TCF24 (transcription factor 24)
- TGIF2 (TGFB induced factor homeobox 2)
- TNFRSF13C (TNF receptor superfamily member 13C)
- TNPO1 (transportin 1)
- TOR1AIP2 (torsin 1A interacting protein 2)
- TRIB2 (tribbles pseudokinase 2)
- TRMT9B (tRNA methyltransferase 9B (putative))
- TRPC3 (transient receptor potential cation channel subfamily C member 3)
- TXNL1 (thioredoxin like 1)
- UBE2V1 (ubiquitin conjugating enzyme E2 V1)
- UFM1 (ubiquitin fold modifier 1)
- UNC93A (unc-93 homolog A)
- USF3 (upstream transcription factor family member 3)
- VDR (vitamin D receptor)
- ZCCHC9 (zinc finger CCHC-type containing 9)
- ZNF518B (zinc finger protein 518B)
- ZNF652 (zinc finger protein 652)

Weak evidence from HITS-CLIP, PMID 24906430 (2):
- ATP9A (ATPase phospholipid transporting 9A)
- NKTR (natural killer cell triggering receptor)

Weak evidence from HITS-CLIP, PMID 27418678 (5):
- CCNI2 (cyclin I family member 2)
- DENND10 (DENN domain containing 10)
- KIF1B (kinesin family member 1B)
- KLHDC10 (kelch domain containing 10)
- LANCL3 (LanC like family member 3)

Weak evidence from PAR-CLIP, HITS-CLIP, PMID 21572407 (1):
- NPM3 (nucleophosmin/nucleoplasmin 3)

Weak evidence from PAR-CLIP, PMID 20371350 (30):
ACOT9, ARID1A, ATF7IP, CBX3, CELF1, CELF2, CMTM6, DEPDC1B, EIF2S2, GAL3ST3, GRB2, GRPEL2, GSKIP, HOXA9, KHSRP, MPZL1, MTMR3, MYBL1, NRBF2, PHF19, PSAT1, RBPJ, RFX1, RMND5A, SKI,
THYN1, TMEM64, TRA2B, VPS50, ZNF678

Weak evidence from PAR-CLIP, PMID 21572407 (32):
ARF1, RECK, DAZAP1, SNCB, ALG1, MTF2, SPPL3, NWD1, RAB5IF, STRN3, CDK5R1, PITPNC1, LLGL2, MFAP3, LEPROT, DCUN1D3, YAF2, HDGFL2, TSPAN3, ITGA2, ARK2N, CNIH1, SYNCRIP, ZNF829, VEZF1,
ZNF681, TVP23C, SPC25, SLC29A1, SLC25A43, YY2, CDC27

Weak evidence from PAR-CLIP, PMID 22012620 (22):
- TOMM20 (translocase of outer mitochondrial membrane 20)
- MKRN3 (makorin ring finger protein 3)
- WDR13 (WD repeat domain 13)
- SYNM (synemin)
- ARL10 (ARF like GTPase 10)
- TBC1D22B (TBC1 domain family member 22B)
- SEL1L (SEL1L adaptor subunit of SYVN1 ubiquitin ligase)
- PPIA (peptidylprolyl isomerase A)
- ATRNL1 (attractin like 1)
- FBLN2 (fibulin 2)
- ZNF100 (zinc finger protein 100)
- VKORC1L1 (vitamin K epoxide reductase complex subunit 1L1)
- CABLES1 (Cdk5 and Abl enzyme substrate 1)
- CLASP1 (cytoplasmic linker associated protein 1)
- RAB33B (RAB33B, member RAS oncogene family)
- TMEM18 (transmembrane protein 18)
- PDE5A (phosphodiesterase 5A)
- COL4A3 (collagen type IV alpha 3 chain)
- FAM169A (family with sequence similarity 169 member A)
- MGARP (mitochondria localized glutamic acid rich protein)
- RNF20 (ring finger protein 20)
- SMU1 (SMU1 DNA replication regulator and spliceosomal factor)

Weak evidence from PAR-CLIP, PMID 22100165 (18):
RABIF, FRMD5, HMX3, TMEM158, HSBP1, ACSL3, ADAMTS5, TEX55, TNFSF15, EXD2, P2RY10, PALM2AKAP2, IMP3, CD1D, TMCC3, GABRB3, ABHD2, PTPRG

Weak evidence from PAR-CLIP, PMID 22291592 (1):
- SF1 (splicing factor 1)

Weak evidence from PAR-CLIP, PMID 23446348 (19):
- MBNL3 (muscleblind like splicing regulator 3)
- MRGBP (MRG domain binding protein)
- PSMA2 (proteasome 20S subunit alpha 2)
- HMGN2 (high mobility group nucleosomal binding domain 2)
- ID4 (inhibitor of DNA binding 4)
- PPP3R1 (protein phosphatase 3 regulatory subunit B, alpha)
- MYBPC1 (myosin binding protein C1)
- MYO6 (myosin VI)
- SSU72 (SSU72 homolog, RNA polymerase II CTD phosphatase)
- LRRC55 (leucine rich repeat containing 55)
- XRCC3 (X-ray repair cross complementing 3)
- AMER1 (APC membrane recruitment protein 1)
- BCAT1 (branched chain amino acid transaminase 1)
- NHLRC3 (NHL repeat containing 3)
- MC2R (melanocortin 2 receptor)
- UBE2D1 (ubiquitin conjugating enzyme E2 D1)
- YES1 (YES proto-oncogene 1, Src family tyrosine kinase)
- PURA (purine rich element binding protein A)
- FBXL13 (F-box and leucine rich repeat protein 13)

Weak evidence from PAR-CLIP, PMID 23592263 (30):
ACTB, POLR2D, M6PR, ABCE1, ZNF101, RHOB, SOX4, NR2F2, SUZ12, TM9SF3, IGF1R, AKAP11, NUDT19, SKIL, NEK7, YWHAZ, INHBA, AR, POGK, PDE4D, UGCG, PDIA6, GRK2, BMAL1, ANKEF1,
NKAPD1, KANSL1, SDC4, TSC22D2, CDKN1B

Weak evidence from PAR-CLIP, PMID 24398324 (3):
CDC37L1 CELSR3 HSPA1B

Weak evidence from PAR-CLIP, PMID 26701625 (5):
AGAP1, GATM, HYCC1, LRRC58, PHF12

Weak evidence from PAR-CLIP, PMID 27292025 (9):
- CAPZA1 (capping actin protein of muscle Z-line subunit alpha 1)
- MDM4 (MDM4 regulator of p53)
- SUGT1 (SGT1 assembly cochaperone of MIS12 kinetochore complex)
- PF4 (platelet factor 4)
- SRP19 (signal recognition particle 19)
- GEMIN6 (gem nuclear organelle associated protein 6)
- CAMLG (calcium modulating ligand)
- HCFC1 (host cell factor C1)
- PTPRB (protein tyrosine phosphatase receptor type B)
